EC 1.5.3.26: fructosyl amine oxidase (fructosamine-forming) (BRENDA)

Protein:
- Pseudomonas sp. [Saxena 1996]

Substrates and products:
- Nepsilon-(1-deoxyfructosyl)-aminocaproate + O2 + H2O -> (1-deoxy-D-fructos-1-yl)amine + hexanal + H2O2; Pseudomonas sp. [Saxena 1996]

Metals and ions:
- Mg2+ (10 mM, 17% of initial activity); Pseudomonas sp. [Saxena 1996]
- Mn2+ (10 mM, 118% of initial activity); Pseudomonas sp. [Saxena 1996]

Inhibitors (-):
- not inhibitory: EDTA, diethylenetriamine pentaacetic acid; Pseudomonas sp. [Saxena 1996]
- Ag2+ (10 mM, 60% of initial activity); Pseudomonas sp. [Saxena 1996]
- azide (complete inhibitiion); Pseudomonas sp. [Saxena 1996]
- Cu2+ (10 mM, 60% of initial activity); Pseudomonas sp. [Saxena 1996]
- Cyanate (complete inhibition); Pseudomonas sp. [Saxena 1996]
- dithiothreitol (10 mM, 87% of initial activity); Pseudomonas sp. [Saxena 1996]
- Hg2+ (10 mM, complete loss of activity); Pseudomonas sp. [Saxena 1996]
- Zn2+ (10 mM, 67% of initial activity); Pseudomonas sp. [Saxena 1996]

KM:
- 0.14 mM for Nepsilon-(1-deoxyfructosyl)-aminocaproate (pH 7.4, 25°C); Pseudomonas sp. [Saxena 1996]

Specific activity:
- 15.38 µmol/min/mg (pH 7.4, 25°C); Pseudomonas sp. [Saxena 1996]

Localisation:
- plasma membrane; Pseudomonas sp. [Saxena 1996]

Subunits:
- x * 106000, SDS-PAGE; Pseudomonas sp. [Saxena 1996]

pI:
- 5.1 (isoelectric focusing); Pseudomonas sp. [Saxena 1996]

Purification:
- enzyme can be solubilized in active form using 10 mM 3-[(3-chlolamidopropyl)-dimethylammonio]-2-hydroxy-1-propanesulfonate aided by 2 M NaCl and 10% glycerol (27% optimal solubilization yield); Pseudomonas sp. [Saxena 1996]

References:
[Saxena 1996] Saxena, A.; Saxena, P.; Monnier, V. Purification and characterization of a membrane-bound deglycating enzyme (1-deoxyfructosyl alkyl amino acid oxidase, EC 1.5.3) from a Pseudomonas sp. soil strain (1996), J. Biol. Chem., 271, 32803-32809 .